MNXR150501: reaction in the MetaNetX namespace

Reaction: S-methyl-5'-thioadenosine + H(+) + a diacylglycerolhomoserine = S-adenosyl-L-methionine + a 1,2-diacyl-sn-glycerol
Mass and charge balanced.

The same reaction in each source database:
- MetaCyc RXN-12347: S-adenosyl-L-methionine + a 1,2-diacyl-sn-glycerol => a diacylglycerolhomoserine + S-methyl-5'-thioadenosine + H+
